Kinetic measurements of one enzymatic reaction
Mycoplasma genitalium: Hexosyltransferases (EC 2.4.1), MG335.2 (Q9ZB73). Source: Expression and characterization of a Mycoplasma genitalium glycosyltransferase in membrane glycolipid biosynthesis: potential target against mycoplasma infections (PMID 21835921).
  - forward direction; rate law Michaelis-Menten; recombinant; pH 8, 35 °C; Km(UDPglucose) 0 to 5e-05 M, concentration(unknown compound) 5e-08 to 3.5e-07 M, concentration(UDPglucose) 0 to 0.001 M, concentration(3-O-beta-D-Glucopyranosyl-sn-1,2-dioleoylglycerol) 0.00125 M, kcat 0.004 ± 0.001 s^-1

Reaction: UDPglucose + 3-O-beta-D-Glucopyranosyl-sn-1,2-dioleoylglycerol <-> UDP + 3-O-beta-(D-Glucopyranosyl-beta(1->6)-D-glucopyranosyl)-sn-1,2-dioleoylglycerol (SABIO-RK)